# Tyrosine-protein kinase
Organism: Homo sapiens
Source: UniProt keyword, keyword

Members (112):
- ABL1, ABL2, ALK, AXL, BAZ1B, BLK, BMX, BTK, CHKA, CLK1, CLK2, CLK3, CLK4, CSF1R, CSK, DDR1, DDR2, DSTYK, DYRK1A, DYRK1B, DYRK2, DYRK3, DYRK4, EGFR, EIF2AK2, EIF2AK3, EPHA1, EPHA10, EPHA2, EPHA3, EPHA4, EPHA5, EPHA6, EPHA7, EPHA8, EPHB1, EPHB2, EPHB3, EPHB4, ERBB2, ERBB3, ERBB4, FER, FES, FGFR1, FGFR2, FGFR3, FGFR4, FGR, FLT1
- FLT3, FLT4, FRK, FYN, HCK, IGF1R, INSR, INSRR, ITK, JAK1, JAK2, JAK3, KDR, KIT, LCK, LTK, LYN, MAP2K1, MAP2K2, MAP2K3, MAP2K4, MAP2K5, MAP2K6, MAP2K7, MATK, MERTK, MET, MST1R, MUSK, NEK1, NTRK1, NTRK2, NTRK3, PDGFRA, PDGFRB, PKDCC, PTK2, PTK2B, PTK6, RET, ROR2, ROS1, RYK, SRC, SRMS, STYK1, SYK, TEC, TEK, TESK1
- TESK2, TIE1, TNK1, TNK2, TTK, TXK, TYK2, TYRO3, WEE1, WEE2, YES1, ZAP70